sulfoquinovose degradation II

Organisms with evidence: not recorded in this copy
Source: MetaCyc
The source copy stores no step order; order and directions below are inferred from shared metabolites.

Reactions in order:
1. 6-sulfo-D-quinovose + NAD+ => 6-deoxy-6-sulfo-D-glucono-1,5-lactone + NADH + H+ (EC 1.1.1.390; RXN-17096)
   enzyme: sulfoquinovose 1-dehydrogenase, encoded by PpSQ1_00090
2. 6-deoxy-6-sulfo-D-glucono-1,5-lactone + H2O => 6-deoxy-6-sulfo-D-gluconate + H+ (EC 3.1.1.99; RXN-17095)
   enzyme: 6-deoxy-6-sulfogluconolactonase, encoded by PpSQ1_00091
3. 6-deoxy-6-sulfo-D-gluconate => 2-dehydro-3,6-dideoxy-6-sulfo-D-gluconate + H2O (EC 4.2.1.162; RXN-17097)
   enzyme: 6-deoxy-D-gluconate 6-sulfonate dehydratase, encoded by PpSQ1_00089
4. 2-dehydro-3,6-dideoxy-6-sulfo-D-gluconate => (2S)-3-sulfolactaldehyde + pyruvate (EC 4.1.2.58; RXN-17098)
   enzyme: 2-dehydro-3,6-dideoxy-6-sulfogluconate aldolase, encoded by PpSQ1_00100
5. (2S)-3-sulfolactaldehyde + H2O + NAD(P)+ => (2S)-3-sulfolactate + NAD(P)H + 2 H+ (EC 1.2.1.97; RXN-17101)
   enzyme: 3-sulfolactaldehyde dehydrogenase, encoded by PpSQ1_00088

Genes (5): PpSQ1_00090, PpSQ1_00091, PpSQ1_00089, PpSQ1_00100, PpSQ1_00088

Identifier: PWY-7722
Pathway class: Sulfoquinovose Degradation
Expected taxonomic range: Pseudomonadota
Key reactions: 6-deoxy-6-sulfogluconolactonase; 6-deoxy-D-gluconate 6-sulfonate dehydratase
